S15 regulon
Shewanella putrefaciens CN-32, RegPrecise 3

Biological process: Ribosome biogenesis
Regulator family: RF00114
Regulog: S15 - Shewanellaceae
Regulator type: RNA regulatory element
Size: 1 genes in 1 operons
Method: comparative genomics reconstruction; positions are relative to the first gene's start codon

Regulated operons:
- rpsO. Element: GCCCTCTGGCTGAGT... at -58 (score 98.2). Genes: rpsO (Sputcn32_2831): SSU ribosomal protein S15p (S13e).
